Kinetic measurements of one enzymatic reaction
Escherichia coli: ditrans,polycis-undecaprenyl-diphosphate synthase [(2E,6E)-farnesyl-diphosphate specific] (EC 2.5.1.31), ispU (P60472). Source: Effect of site-directed mutagenesis of the conserved aspartate and glutamate on E. coli undecaprenyl pyrophosphate synthase catalysis (PMID 11076526).
  - forward direction; cofactor Mg2+
  values for mutant D26A, pH 7.5, 25.0 °C: Km(Isopentenyl diphosphate) 1.41e-05 M, Km(trans,trans-Farnesyl diphosphate) 5e-07 M, kcat(Isopentenyl diphosphate) 0.0033 s^-1, kcat(trans,trans-Farnesyl diphosphate) 0.0033 s^-1
  values for mutant E73A, pH 7.5, 25.0 °C: Km(Isopentenyl diphosphate) 1.62e-05 M, Km(trans,trans-Farnesyl diphosphate) 4e-07 M, kcat(Isopentenyl diphosphate) 0.3 s^-1, kcat(trans,trans-Farnesyl diphosphate) 0.3 s^-1
  values for mutant D150A, pH 7.5, 25.0 °C: Km(Isopentenyl diphosphate) 0.000207 M, Km(trans,trans-Farnesyl diphosphate) 4e-07 M, kcat(Isopentenyl diphosphate) 1.1 s^-1, kcat(trans,trans-Farnesyl diphosphate) 1.1 s^-1
  values for mutant E213A, pH 7.5, 25.0 °C: Km(Isopentenyl diphosphate) 0.00028 M, Km(trans,trans-Farnesyl diphosphate) 7e-07 M, kcat(Isopentenyl diphosphate) 0.026 s^-1, kcat(trans,trans-Farnesyl diphosphate) 0.026 s^-1
  values for mutant D218A, pH 7.5, 25.0 °C: Km(Isopentenyl diphosphate) 4.4e-06 M, Km(trans,trans-Farnesyl diphosphate) 4e-07 M, kcat(Isopentenyl diphosphate) 0.22 s^-1, kcat(trans,trans-Farnesyl diphosphate) 0.22 s^-1
Escherichia coli: ditrans,polycis-undecaprenyl-diphosphate synthase [(2E,6E)-farnesyl-diphosphate specific] (EC 2.5.1.31), ispU (P60472). Source: Mechanism of product chain length determination and the role of a flexible loop in Escherichia coli undecaprenyl-pyrophosphate synthase catalysis (PMID 11581264).
  - forward direction; rate law Michaelis-Menten; recombinant; pH 7.5, 25 °C; concentration(trans,trans-Farnesyl diphosphate) 1e-05 M, concentration(unknown compound) 1e-07 M, Km(Isopentenyl diphosphate) 4.1e-06 ± 3e-07 M, kcat 2.5 ± 0.1 s^-1
  - forward direction; rate law Michaelis-Menten; recombinant; pH 7.5, 25 °C; concentration(unknown compound) 1e-07 M, Km(trans,trans-Farnesyl diphosphate) 4e-07 ± 1e-07 M, kcat 2.5 ± 0.1 s^-1, concentration(Isopentenyl diphosphate) 2e-05 M, concentration(trans,trans-Farnesyl diphosphate) 2e-07 to 1e-05 M
  - forward direction
Escherichia coli: ditrans,polycis-undecaprenyl-diphosphate synthase [(2E,6E)-farnesyl-diphosphate specific] (EC 2.5.1.31), ispU (P60472). Source: Catalytic mechanism revealed by the crystal structure of undecaprenyl pyrophosphate synthase in complex with sulfate, magnesium, and triton (PMID 12756244).
  - forward direction; rate law Michaelis-Menten; recombinant; pH 7.5, 25 °C; concentration(trans,trans-Farnesyl diphosphate) 2e-07 to 2e-05 M, kcat 2.5 ± 0.1 s^-1, concentration(Isopentenyl diphosphate) 2e-05 M, Km(trans,trans-Farnesyl diphosphate) 4e-07 ± 1e-07 M
  - forward direction; rate law Michaelis-Menten; recombinant; pH 7.5, 25 °C; concentration(trans,trans-Farnesyl diphosphate) 5e-06 M, Km(Isopentenyl diphosphate) 4.1e-06 ± 3e-07 M, kcat 2.5 ± 0.1 s^-1
  - forward direction
Lactobacillus plantarum: ditrans,polycis-undecaprenyl-diphosphate synthase [(2E,6E)-farnesyl-diphosphate specific] (EC 2.5.1.31).
  - forward direction; rate law Michaelis-Menten; pH 7.5, 35 °C; concentration(trans,trans-Farnesyl diphosphate) 5e-05 M, Km(Isopentenyl diphosphate) 1.4e-05 M
  - forward direction; rate law Michaelis-Menten; pH 7.5, 35 °C; Km(trans,trans-Farnesyl diphosphate) 0.000108 M, Vmax 0.01213 katal l^-1, concentration(Isopentenyl diphosphate) 6e-05 M
  - forward direction; rate law Michaelis-Menten; pH 7.5, 35 °C; concentration(Isopentenyl diphosphate) 6e-05 M, Km(trans,trans-Farnesyl diphosphate) 0.000103 M, Vmax 0.0098 katal l^-1
  - forward direction; rate law Michaelis-Menten; pH 7.5, 35 °C; concentration(Isopentenyl diphosphate) 6e-05 M, Vmax 0.01293 katal l^-1, Km(trans,trans-Farnesyl diphosphate) 0.000434 M
  - forward direction; rate law Michaelis-Menten; pH 7.5, 35 °C; Km(trans,trans-Farnesyl diphosphate) 0.000104 M, concentration(Isopentenyl diphosphate) 6e-05 M, Vmax 0.0063 katal l^-1
Lactobacillus plantarum: ditrans,polycis-undecaprenyl-diphosphate synthase [(2E,6E)-farnesyl-diphosphate specific] (EC 2.5.1.31), uppS (Q88VJ8). Source: Purification and characterization of undecaprenylpyrophosphate synthetase (PMID 2991704).
  - forward direction; cofactor Mg2+; pH 7.5, 35 °C; concentration(Isopentenyl diphosphate) 8e-06 to 6e-05 M, concentration(Mg2+) 0.0002 M, Km(Isopentenyl diphosphate) 1.92e-06 M, concentration(trans,trans-Farnesyl diphosphate) 5e-06 M
  - forward direction; activated by 3alpha,12alpha-Dihydroxy-5beta-cholanate; cofactor Mg2+
  - forward direction; activated by Dodecyl sulfate; cofactor Mg2+
  - forward direction; activated by Cetyl sulfate; cofactor Mg2+
  - forward direction; activated by Triton X-100; cofactor Mg2+
Lactobacillus plantarum: ditrans,polycis-undecaprenyl-diphosphate synthase [(2E,6E)-farnesyl-diphosphate specific] (EC 2.5.1.31), uppS (Q88VJ8). Source: Substrate specificity of undecaprenyl pyrophosphate synthetase from Lactobacillus plantarum (PMID 728420).
  - forward direction; rate law Michaelis-Menten; pH 7.5, 35 °C; concentration(Isopentenyl diphosphate) 6e-05 M, Km(trans,trans-Farnesyl diphosphate) 0.000163 M, Vmax 0.009534 katal l^-1
  - forward direction; activated by Myristic acid; rate law Michaelis-Menten; pH 7.5, 35 °C; concentration(Isopentenyl diphosphate) 6e-05 M, Vmax 0.008667 katal l^-1, concentration(Myristic acid) 2.5e-07 M, Km(trans,trans-Farnesyl diphosphate) 6e-05 M
  - forward direction; activated by Cardiolipin; rate law Michaelis-Menten; pH 7.5, 35 °C; Km(trans,trans-Farnesyl diphosphate) 6.4e-05 M, Vmax 0.005867 katal l^-1, concentration(Cardiolipin) 1e-06 M, concentration(Isopentenyl diphosphate) 6e-05 M
  - forward direction; activated by Cardiolipin; rate law Michaelis-Menten; pH 7.5, 35 °C; Vmax 0.001567 katal l^-1, concentration(Cardiolipin) 1e-07 M, concentration(Isopentenyl diphosphate) 6e-05 M, Km(trans,trans-Farnesyl diphosphate) 4.5e-05 M

Reaction: 8 Isopentenyl diphosphate + trans,trans-Farnesyl diphosphate <-> 8 Diphosphate + Undecaprenyl diphosphate (SABIO-RK)
MetaNetX Reaction: MNXR146670
MetaCyc Reaction: RXN-9138